Pathway: peptidoglycan recycling
Organism: Escherichia coli (strain K12 / MC4100 / BW2952)

Class: Cell wall biogenesis

Member: Anhydro-N-acetylmuramic acid kinase, gene anmK (BWG_1455), UniProt C4ZYA3, EC 2.7.1.170
  1,6-anhydro-N-acetyl-beta-muramate + ATP + H2O = N-acetyl-D-muramate 6-phosphate + ADP + H(+) [RHEA:24952]
  Function: Catalyzes the specific phosphorylation of 1,6-anhydro-N-acetylmuramic acid (anhMurNAc) with the simultaneous cleavage of the 1,6-anhydro ring, generating MurNAc-6-P. Is required for the utilization of anhMurNAc either imported from the medium or derived from its own cell wall murein, and thus plays a role in cell wall recycling.
  Evidence for the pathway: by sequence model
Member: N-acetylmuramic acid 6-phosphate etherase, gene murQ (BWG_2190), UniProt C4ZVV9, EC 4.2.1.126
  N-acetyl-D-muramate 6-phosphate + H2O = N-acetyl-D-glucosamine 6-phosphate + (R)-lactate [RHEA:26410]
  Evidence for the pathway: by sequence model
Member: N-acetyl-D-glucosamine kinase, gene nagK (BWG_0967), UniProt C4ZS59, EC 2.7.1.59
  N-acetyl-D-glucosamine + ATP = N-acetyl-D-glucosamine 6-phosphate + ADP + H(+) [RHEA:17417]
  Evidence for the pathway: by sequence model
Member: Beta-hexosaminidase, gene nagZ (BWG_0955), UniProt C4ZS47, EC 3.2.1.52
  Hydrolysis of terminal non-reducing N-acetyl-D-hexosamine residues in N-acetyl-beta-D-hexosaminides.
  Location: Cytoplasm
  Function: Plays a role in peptidoglycan recycling by cleaving the terminal beta-1,4-linked N-acetylglucosamine (GlcNAc) from peptide-linked peptidoglycan fragments, giving rise to free GlcNAc, anhydro-N-acetylmuramic acid and anhydro-N-acetylmuramic acid-linked peptides.
  Evidence for the pathway: by sequence model
